PPARs (peroxisome proliferator-activated receptors (A, B, D))
Signalling relations curated in SPIKE. Organism: Homo sapiens.
proliferator-activated receptor (PPAR) are subfamily of nuclear receptors. PPARs form heterodimers with retinoid X receptors (RXRs) and these heterodimers regulate transcription of various genes. Three subtypes of PPARs are known: PPAR-alpha, PPAR-delta, and PPAR-gamma. 

Family with members: PPARD, PPARA, PPARG
Upstream: CAK activates (+) PPARs by phosphorylation [Compe 2005, PMID 15988019] [Le May 2010, PMID 20725631]